SynGO synapse annotation of Lsamp
Organism: Rattus norvegicus
Type: Gene Ontology causal activity model
Rationale: Figures 11 and 12 show localization at pre- and post-synaptic membranes using immunogold labeling of adult and developing brain. Note that authors refer to limbic system-associated membrane protein as "LAMP" (current gene symbol is "LSAMP"). "lmmunocytochemical analysis at the ultra-structural level reveals that LAMP immunoreactivity is exhibited by neurons in a stereotyped pattern throughout limbic system areas. Glial cells are not immunoreactive. In the adult, LAMP-immunoreactive membrane patches are present exclusively postsynaptically on neuronal somata and dendrites. Myelinated and unmyelinated axons are not stained in any brain region examined. Analysis of LAMP expression in the developing CNS during synaptogenesis demonstrates that LAMP is located on growing axons and both pre- and postsynaptically at forming terminal complexes." Annotated as "anchored component of ... membrane" based on GPI anchor. Source: "All members of this subfamily contain three Ig-like domains that share a high degree of homology and are anchored to the plasma membrane by a glycosylphosphatidylinositol moiety" (GPI anchor) (PMID:12373100).. Experimental description: "Female Sprague-Dawley albino rats (Holtzman Farm, Madison, WI), housed in a 12-hr light-dark cycle with free access to food and water, were used for the biochemical and anatomical studies." A monoclonal antibody was used, but validation thereof does not make clear exactly which sequence is targeted. Uniprot lists both rat LSAMP isoforms at 37 and 39kDa MW, while authors show blots with 64~68kDa bands (perhaps a homodimer?)

Annotated activities:
1. activity of Lsamp [cell-based assay, electron microscopy, immunodetection assay: PMID 1688937]
   occurs in: presynaptic membrane [PMID 1688937]

Gene products: Lsamp